Bamipine H1-Antihistamine Action
Source: PathBank, through Pathway Commons. Organism: Homo sapiens.
Genes (8): GNAQ, GNB1, GNG2, HRH1, ITPR1, NFKB1, PLCB1, PRKCB
Small molecules (5): 1,2-diacyl-sn-glycerol; 1-phosphatidyl-1D-myo-inositol 4,5-bisphosphate; 1D-myo-inositol 1,4,5-trisphosphate; calcium(2+); histamine
Pathway Commons derived these pairs by rule from the database's reactions. Any PMIDs belong to those reactions, and may not test the pair.

Binary relations derived from the pathway's reactions:
histamine affects HRH1 [PMID 2419744, 11238657, 12147327, 16354729, 18360087, 23333628].
1-phosphatidyl-1D-myo-inositol 4,5-bisphosphate is consumed under control of PLCB1 [PMID 11672421, 11752597, 15219998, 15343367, 17376402].
1-phosphatidyl-1D-myo-inositol 4,5-bisphosphate is used to produce 1D-myo-inositol 1,4,5-trisphosphate [PMID 7486687, 10579907, 11399424, 11672421, 11752597, 13678960 and 5 more]; 1,2-diacyl-sn-glycerol.
PLCB1 controls production of 1D-myo-inositol 1,4,5-trisphosphate [PMID 1319997, 1328213, 1708307, 2558572, 3144974, 7683662 and 35 more]; 1,2-diacyl-sn-glycerol [PMID 1333955, 1374290, 1376928, 1599430, 1644792, 1705565 and 20 more].
ITPR1 controls transport of the chemical calcium(2+) [PMID 1693919, 11413485, 12471263, 15545263, 16920709, 17429043 and 5 more].
Found in complexes with one another: GNAQ, GNB1, GNG2, HRH1 [PMID 7972043, 9238069, 10518015, 15004227, 15782186, 16099817 and 3 more].
GNAQ interacts with PLCB1 [PMID 11753430, 12193606, 16754659].
NFKB1 interacts with PRKCB.